MNXR118420: reaction in the MetaNetX namespace

Reaction: S-adenosyl-L-homocysteine + H(+) + 3',4',5-trihydroxy-3,7-dimethoxyflavone = S-adenosyl-L-methionine + rhamnetin
Mass and charge balanced.
EC numbers: 2.1.1

The same reaction in each source database:
- MetaCyc RXN-13932: S-adenosyl-L-methionine + rhamnetin => 3,7-dimethylquercetin + S-adenosyl-L-homocysteine + H+
- Rhea 74763: rhamnetin + S-adenosyl-L-methionine = 3',4',5-trihydroxy-3,7-dimethoxyflavone + S-adenosyl-L-homocysteine + H(+)
- ModelSEED rxn48225: S-Adenosyl-L-methionine + Rhamnetin = S-Adenosyl-homocysteine + H+ + 3,7-Di-O-methylquercetin
